Reaction: L-isoleucine [side 1] + L-methionine [side 2] = L-isoleucine [side 2] + L-methionine [side 1]
Mass and charge balanced. Transport between compartments.

The same reaction in each source database:
- BiGG: L-Methionine [cytosol] + L-Isoleucine [extracellular] = L-Isoleucine [cytosol] + L-Methionine [extracellular]
- VMH: L-isoleucine [cytosol] + L-methionine [extracellular] => L-methionine [cytosol] + L-isoleucine [extracellular]

Names: Amino Acid-Polyamine-Organocation (APC)
EC numbers: 2.A.3.8.1
Source identifiers: BiGG r1607, VMH r1607
MetaNetX MNXR105560
